mevalonate pathway IV (archaea) (MetaCyc pathway; reactions matched in BKMS-react)

1. (R)-mevalonate + CoA + 2 NADP+ = (S)-3-hydroxy-3-methylglutaryl-CoA + 2 NADPH + 2 H+
   enzyme: hydroxymethylglutaryl-CoA reductase (NADPH) (EC 1.1.1.34) [Homo sapiens HMGCR; Mus musculus Hmgcr; Saccharomyces cerevisiae S288C HMG1, HMG2; Arabidopsis thaliana HMG1, HMG2]; hydroxymethylglutaryl-CoA reductase (EC 1.1.1.88); hydroxymethylglutaryl-CoA reductase [NAD(P)H] (EC 1.1.1.B38)
   note: natural substrates
   ids: KEGG R02082; MetaCyc 1.1.1.34-RXN; SABIO-RK 2092; BRENDA BR29297,BR50597,BS188050,BS451044
2. ATP + (R)-mevalonate = ADP + (R)-5-phosphomevalonate
   enzyme: mevalonate kinase (EC 2.7.1.36) [Homo sapiens MVK; Mus musculus Mvk; Saccharomyces cerevisiae S288C ERG12; Arabidopsis thaliana At5g27450]
   note: natural substrates
   ids: KEGG R02245; MetaCyc MEVALONATE-KINASE-RXN; SABIO-RK 2215; BRENDA BR47775
3. 2 acetyl-CoA = CoA + acetoacetyl-CoA
   enzyme: acetyl-CoA C-myristoyltransferase (EC 2.3.1.155) [Homo sapiens SCP2, ACAA1; Mus musculus Scp2, Acaa1a, Acaa1b]; acetyl-CoA C-acyltransferase (EC 2.3.1.16) [Homo sapiens HADHB, SCP2, ACAA1, ACAA2; Mus musculus Hadhb, Scp2, Acaa1a, Acaa1b, Acaa2; Saccharomyces cerevisiae S288C POT1; Escherichia coli K-12 fadA, fadI; Arabidopsis thaliana KAT1, PED1, KAT5; Bacillus subtilis subsp. subtilis str. 168 fadA]; [acyl-carrier-protein] S-acetyltransferase (EC 2.3.1.38) [Homo sapiens FASN; Mus musculus Fasn; Saccharomyces cerevisiae S288C FAS1]; acetyl-CoA C-acetyltransferase (EC 2.3.1.9) [Homo sapiens ACAT2, ACAA1, ACAT1, ACAA2; Mus musculus Acat2, Acaa1a, Acaa1b, Acat1, Acaa2; Saccharomyces cerevisiae S288C ERG10; Escherichia coli K-12 atoB, yqeF; Arabidopsis thaliana ACCT1, ACCT2; Bacillus subtilis subsp. subtilis str. 168 mmgA]; hydroxymethylglutaryl-CoA reductase (NADPH) (EC 1.1.1.34) [Homo sapiens HMGCR; Mus musculus Hmgcr; Saccharomyces cerevisiae S288C HMG1, HMG2; Arabidopsis thaliana HMG1, HMG2]
   note: natural substrates
   ids: KEGG R00238; MetaCyc ACETYL-COA-ACETYLTRANSFER-RXN; SABIO-RK 531; BRENDA BR44092
4. acetyl-CoA + H2O + acetoacetyl-CoA = (S)-3-hydroxy-3-methylglutaryl-CoA + CoA
   enzyme: hydroxymethylglutaryl-CoA synthase (EC 2.3.3.10) [Homo sapiens HMGCS1, HMGCS2; Mus musculus Hmgcs1, Hmgcs2; Saccharomyces cerevisiae S288C ERG13; Arabidopsis thaliana HMGS]
   note: possibly two-step reaction (acetoacetyl-CoA-lyase, thioester-hydrolysing); natural substrates
   ids: KEGG R01978; MetaCyc HYDROXYMETHYLGLUTARYL-COA-SYNTHASE-RXN; SABIO-RK 2021; BRENDA BR44119
5. (R)-5-Phosphomevalonate <=> trans-Anhydromevalonate phosphate + H2O
   enzyme:  (EC 4.2.1);  (EC 4.2.1.M31)
   note: natural substrates
   ids: MetaCyc RXN-21277
6. trans-Anhydromevalonate phosphate <=> Isopentenyl phosphate + CO2
   enzyme:  (EC 4.1.1);  (EC 4.1.1.M22)
   note: natural substrates
   ids: MetaCyc RXN-21278
7. ATP + isopentenyl phosphate = ADP + isopentenyl diphosphate
   enzyme: isopentenyl phosphate kinase (EC 2.7.4.26) [Arabidopsis thaliana IPK]
   note: natural substrates
   ids: MetaCyc RXN-10068; BRENDA BR50003
8. Isopentenyl diphosphate = dimethylallyl diphosphate
   enzyme: isopentenyl-diphosphate DELTA-isomerase (EC 5.3.3.2) [Homo sapiens IDI1, IDI2; Mus musculus Idi1, Idi2; Saccharomyces cerevisiae S288C IDI1; Escherichia coli K-12 idi; Arabidopsis thaliana IPP1, IPP2; Bacillus subtilis subsp. subtilis str. 168 fni]
   note: natural substrates
   ids: KEGG R01123; MetaCyc IPPISOM-RXN; SABIO-RK 1382; BRENDA BR247
Gene names in square brackets are Swiss-Prot proteins with that EC number.